Organism: Pseudothermotoga lettingae (strain ATCC BAA-301 / DSM 14385 / NBRC 107922 / TMO) (Thermotoga lettingae)

Sub-pathway: N-acetyl-alpha-D-glucosamine 1-phosphate from alpha-D-glucosamine 6-phosphate (route II)
Step 2 of 2: Bifunctional protein GlmU, gene glmU (Tlet_0451), UniProt A8F4D4, EC 2.7.7.23, 2.3.1.157
  alpha-D-glucosamine 1-phosphate + acetyl-CoA = N-acetyl-alpha-D-glucosamine 1-phosphate + CoA + H(+) [RHEA:13725]
  N-acetyl-alpha-D-glucosamine 1-phosphate + UTP + H(+) = UDP-N-acetyl-alpha-D-glucosamine + diphosphate [RHEA:13509]
  Cofactors: Mg(2+)
  Location: Cytoplasm
  Function: Catalyzes the last two sequential reactions in the de novo biosynthetic pathway for UDP-N-acetylglucosamine (UDP-GlcNAc). The C-terminal domain catalyzes the transfer of acetyl group from acetyl coenzyme A to glucosamine-1-phosphate (GlcN-1-P) to produce N-acetylglucosamine-1-phosphate (GlcNAc-1-P), which is converted into UDP-GlcNAc by the transfer of uridine 5-monophosphate (from uridine 5-triphosphate), a reaction catalyzed by the N-terminal domain.
  Evidence for the pathway: by sequence model

Sub-pathway: UDP-N-acetyl-alpha-D-glucosamine from N-acetyl-alpha-D-glucosamine 1-phosphate
Step 1 of 1: Bifunctional protein GlmU, gene glmU (Tlet_0451), UniProt A8F4D4, EC 2.7.7.23, 2.3.1.157
  alpha-D-glucosamine 1-phosphate + acetyl-CoA = N-acetyl-alpha-D-glucosamine 1-phosphate + CoA + H(+) [RHEA:13725]
  N-acetyl-alpha-D-glucosamine 1-phosphate + UTP + H(+) = UDP-N-acetyl-alpha-D-glucosamine + diphosphate [RHEA:13509]
  Cofactors: Mg(2+)
  Location: Cytoplasm
  Evidence for the pathway: by sequence model

Pathway: UDP-N-acetyl-alpha-D-glucosamine biosynthesis (nucleotide-sugar biosynthesis) in Pseudothermotoga lettingae (strain ATCC BAA-301 / DSM 14385 / NBRC 107922 / TMO) (Thermotoga lettingae).
